Compound: 4-(N-Nitrosomethylamino)-1-(3-pyridyl)-1-butanone
KEGG compound C16453
Also called: NNK

Properties
  Formula: C10H13N3O2
  Exact mass: 207.1008
  Mol weight: 207.23

Reactions
  4-(N-Nitrosomethylamino)-1-(3-pyridyl)-1-butanone + NADPH + H+ <=> 4-(Methylnitrosamino)-1-(3-pyridyl)-1-butanol + NADP+ (R09420, EC 1.1.1.146, 1.1.1.184)
  4-(N-Nitrosomethylamino)-1-(3-pyridyl)-1-butanone + Oxygen + NADPH + H+ <=> 4-[(Hydroxymethyl)nitrosoamino]-1-(3-pyridinyl)-1-butanone + H2O + NADP+ (R09421, EC 1.14.14.1, 1.14.14.-)
  4-(N-Nitrosomethylamino)-1-(3-pyridyl)-1-butanone + Oxygen + NADPH + H+ <=> 4-Hydroxy-4-(methylnitrosoamino)-1-(3-pyridinyl)-1-butanone + H2O + NADP+ (R09423, EC 1.14.14.1, 1.14.14.-)
  4-(N-Nitrosomethylamino)-1-(3-pyridyl)-1-butanone <=> 4-(Methylnitrosamino)-1-(1-oxido-3-pyridinyl)-1-butanone (R09429)

Pathways
  Metabolism of xenobiotics by cytochrome P450 (map00980)
  Chemical carcinogenesis - DNA adducts (map05204)
  Chemical carcinogenesis - receptor activation (map05207)
  Chemical carcinogenesis - reactive oxygen species (map05208)

Networks
  ERK signaling (cancer) (nt06210)
  PI3K signaling (cancer) (nt06214)
  JAK-STAT signaling (cancer) (nt06219)
  Cell cycle (cancer) (nt06230)
  cAMP signaling (cancer) (nt06234)
  DNA adduct formation (cancer) (nt06250)

Cross-references
  CAS: 64091-91-4
  PubChem: 47205749
  ChEBI: 32692
  PDB-CCD: 0QA[PDBj]
  J-GLOBAL: J1.123A
